# TLR2 MYD88 IRAK Complex

Organism: Homo sapiens

## Regulation
Monocyte differentiation antigen CD14 activates (+) TLR2 MYD88 IRAK Complex
TLR2 MYD88 IRAK Complex activates (+) TNF receptor-associated factor 6

## Subunits
Toll-like receptor 2 (TLR2, UniProt O60603). Cooperates with LY96 to mediate the innate immune response to bacterial lipoproteins and other microbial cell wall components. Cooperates with TLR1 or TLR6 to mediate the innate immune response to bacterial lipoproteins or lipopeptides (PubMed:21078852, PubMed:17889651). Acts via MYD88 and TRAF6, leading to NF-kappa-B activation, cytokine secretion and the inflammatory response. May also activate immune cells and promote apoptosis in response to the lipid moiety of lipoproteins (PubMed:10426995, PubMed:10426996). Recognizes mycoplasmal macrophage-activating lipopeptide-2kD (MALP-2), soluble tuberculosis factor (STF), phenol-soluble modulin (PSM) and B.burgdorferi outer surface protein A lipoprotein (OspA-L) cooperatively with TLR6 (PubMed:11441107). Stimulation of monocytes in vitro with M.tuberculosis PstS1 induces p38 MAPK and ERK1/2 activation primarily via this receptor, but also partially via TLR4 (PubMed:16622205). MAPK activation in response to bacterial peptidoglycan also occurs via this receptor (PubMed:16622205). Acts as a receptor for M.tuberculosis lipoproteins LprA, LprG, LpqH and PstS1, some lipoproteins are dependent on other coreceptors (TLR1, CD14 and/or CD36); the lipoproteins act as agonists to modulate antigen presenting cell functions in response to the pathogen (PubMed:19362712). M.tuberculosis HSP70 (dnaK) but not HSP65 (groEL-2) acts via this protein to stimulate NF-kappa-B expression (PubMed:15809303). Recognizes M.tuberculosis major T-antigen EsxA (ESAT-6) which inhibits downstream MYD88-dependent signaling (shown in mouse) (By similarity). Forms activation clusters composed of several receptors depending on the ligand, these clusters trigger signaling from the cell surface and subsequently are targeted to the Golgi in a lipid-raft dependent pathway. Forms the cluster TLR2:TLR6:CD14:CD36 in response to diacylated lipopeptides and TLR2:TLR1:CD14 in response to triacylated lipopeptides (PubMed:16880211). Required for normal uptake of M.tuberculosis, a process that is inhibited by M.tuberculosis LppM (By similarity).
Myeloid differentiation primary response protein MyD88 (MYD88, UniProt Q99836). Adapter protein involved in the Toll-like receptor and IL-1 receptor signaling pathway in the innate immune response (PubMed:15361868, PubMed:18292575). Acts via IRAK1, IRAK2, IRF7 and TRAF6, leading to NF-kappa-B activation, cytokine secretion and the inflammatory response (PubMed:15361868, PubMed:24316379, PubMed:19506249). Increases IL-8 transcription (PubMed:9013863). Involved in IL-18-mediated signaling pathway. Activates IRF1 resulting in its rapid migration into the nucleus to mediate an efficient induction of IFN-beta, NOS2/INOS, and IL12A genes. MyD88-mediated signaling in intestinal epithelial cells is crucial for maintenance of gut homeostasis and controls the expression of the antimicrobial lectin REG3G in the small intestine (By similarity).
Interleukin-1 receptor-associated kinase 1 (IRAK1, UniProt P51617), EC 2.7.11.1. Serine/threonine-protein kinase that plays a critical role in initiating innate immune response against foreign pathogens. Involved in Toll-like receptor (TLR) and IL-1R signaling pathways. Is rapidly recruited by MYD88 to the receptor-signaling complex upon TLR activation. Association with MYD88 leads to IRAK1 phosphorylation by IRAK4 and subsequent autophosphorylation and kinase activation. Phosphorylates E3 ubiquitin ligases Pellino proteins (PELI1, PELI2 and PELI3) to promote pellino-mediated polyubiquitination of IRAK1. Then, the ubiquitin-binding domain of IKBKG/NEMO binds to polyubiquitinated IRAK1 bringing together the IRAK1-MAP3K7/TAK1-TRAF6 complex and the NEMO-IKKA-IKKB complex. In turn, MAP3K7/TAK1 activates IKKs (CHUK/IKKA and IKBKB/IKKB) leading to NF-kappa-B nuclear translocation and activation. Alternatively, phosphorylates TIRAP to promote its ubiquitination and subsequent degradation. Phosphorylates the interferon regulatory factor 7 (IRF7) to induce its activation and translocation to the nucleus, resulting in transcriptional activation of type I IFN genes, which drive the cell in an antiviral state. When sumoylated, translocates to the nucleus and phosphorylates STAT3.